pirimicarb
Apis mellifera, Comparative Toxicogenomics Database, MeSH C011994

Pirimicarb results in decreased activity of protein:
- ACHE (PMID 18602378)
